Activated endothelial cells modulate allogenic T lymphocyte activity
The Role of the Endothelium during Antibody-Mediated Rejection: From Victim to Accomplice. Amy Rachael Cross, et al. Front Immunol. 2018;9:106. PMC5796908, F1

Activated endothelial cells modulate allogenic T lymphocyte activity. Allogenic endothelial cells expressing HLA class II molecules are capable of inducing the secretion of IL-2 and alloproliferation by CD4+ memory lymphocytes. The T helper cell production of IL-2 facilitates the differentiation of memory CD8+ T cells into cytotoxic lymphocytes (CTLs), which can mediate rejection by targeting donor HLA class I molecules. Meanwhile, alloproliferation in CD4+ lymphocytes is associated with the selective expansion of pro-inflammatory Th17 (endothelial IL-6-dependent), anti-inflammatory Treg (endothelial ICAM-1 dependent) and pro-inflammatory Th1 subsets. Interestingly, donor-specific antibodies (DSAs) binding to HLA class II molecules alter endothelial cell immunogenicity. DSA binding can activate the Akt/PI3K-signaling pathway, consequently increasing endothelial IL-6 secretion and increasing the expansion of the pro-inflammatory Th17 subset. In addition, the amplification of the Treg population was decreased after DSA binding. Both the binding of DSA and the sub-lytic activation of the complement cascade can synergize to activate non-canonical NF-κB signaling in endothelial cells, ultimately resulting in an increased expansion of the Th1 subset and a greater secretion of IFNγ.

Candidate Homo sapiens genes, from OCR of the figure and alias matching: ICAM1, CD4, IFNG, TH
